Slc27a6, solute carrier family 27 (fatty acid transporter), member 6 (Rattus norvegicus)
============================================================

Lipid-related gene in the LIPID MAPS Proteome Database (LMP013078). Gene ID 291582. UniProt D4A2B8.

Alternate names: long-chain fatty acid transport protein 6;
Map Location: 18q12.1
KEGG pathways: PPAR signaling pathway
Reactome pathways: SLC-mediated transmembrane transport; Transmembrane transport of small molecules; Transport of fatty acids; Transport of vitamins, nucleosides, and related molecules
GO function: very long-chain fatty acid-CoA ligase activity (IEA)
Domains: AMP-binding enzyme C-terminal domain; AMP-binding, conserved site; AMP-dependent synthetase/ligase